A KEGG ortholog group

Modules:
- Multidrug resistance, efflux pump MdtEF-TolC (M00697)

Functional classification:
- KEGG Orthology (KO) > Brite Hierarchies > Protein families: signaling and cellular processes > Transporters
- KEGG Orthology (KO) > Brite Hierarchies > Protein families: signaling and cellular processes > Antimicrobial resistance genes
- Transporters > Other transporters > Electrochemical potential-driven transporters
- Antimicrobial resistance genes > Gene sets > Multipdrug resistance modules > Multidrug resistance, efflux pump MdtEF-TolC

This ortholog is multidrug efflux pump.
KEGG ortholog K18899
Symbol: mdtF

Genes in model organisms:
- Escherichia coli K-12 MG1655: mdtF

Cross-references:
- COG: COG0841
- TC: 2.A.6.2.13

References:
- Nishino K and Yamaguchi A. EvgA of the two-component signal transduction system modulates production of the yhiUV multidrug transporter in Escherichia coli. J Bacteriol 184:2319-23 (2002) doi:10.1128/JB.184.8.2319-2323.2002
